malonyl-CoA:pyruvate carboxytransferase
KEGG reaction R00353

Equation
Malonyl-CoA + Pyruvate <=> Acetyl-CoA + Oxaloacetate

Compounds
* Pyruvate (C00022, C3H4O3)
* Acetyl-CoA (C00024, C23H38N7O17P3S)
* Oxaloacetate (C00036, C4H4O5)
* Malonyl-CoA (C00083, C24H38N7O19P3S)

Substrate-product pairs
* Pyruvate / Oxaloacetate (RC00040)
* Acetyl-CoA / Malonyl-CoA (RC00040)

Pathways
* Propanoate metabolism (map00640)
* Metabolic pathways (map01100)

Enzymes
* methylmalonyl-CoA carboxytransferase (EC 2.1.3.1)

Orthologs
* methylmalonyl-CoA carboxyltransferase 5S subunit (K03416)
* methylmalonyl-CoA carboxyltransferase 12S subunit (K17489)
* methylmalonyl-CoA carboxyltransferase 1.3S subunit (K17490)
